Organism: Mesorhizobium japonicum (strain LMG 29417 / CECT 9101 / MAFF 303099) (Mesorhizobium loti (strain MAFF 303099))

Sub-pathway: glycine from L-serine
Step 1 of 1: Serine hydroxymethyltransferase 1, gene glyA1 (mlr8400), UniProt Q983B6, EC 2.1.2.1
  (6R)-5,10-methylene-5,6,7,8-tetrahydrofolate + glycine + H2O = (6S)-5,6,7,8-tetrahydrofolate + L-serine [RHEA:15481]
  Cofactors: pyridoxal 5'-phosphate
  Location: Cytoplasm
  Evidence for the pathway: by sequence model
Step 1 of 1: Serine hydroxymethyltransferase 2, gene glyA2 (mlr6114), UniProt Q98A81, EC 2.1.2.1
  (6R)-5,10-methylene-5,6,7,8-tetrahydrofolate + glycine + H2O = (6S)-5,6,7,8-tetrahydrofolate + L-serine [RHEA:15481]
  Cofactors: pyridoxal 5'-phosphate
  Location: Cytoplasm
  Function: Catalyzes the reversible interconversion of serine and glycine with tetrahydrofolate (THF) serving as the one-carbon carrier. This reaction serves as the major source of one-carbon groups required for the biosynthesis of purines, thymidylate, methionine, and other important biomolecules. Also exhibits THF-independent aldolase activity toward beta-hydroxyamino acids, producing glycine and aldehydes, via a retro-aldol mechanism.
  Evidence for the pathway: by sequence model

Pathway: glycine biosynthesis (amino-acid biosynthesis) in Mesorhizobium japonicum (strain LMG 29417 / CECT 9101 / MAFF 303099) (Mesorhizobium loti (strain MAFF 303099)).
